superpathway of sulfide oxidation (Acidithiobacillus ferrooxidans)

10 reactions in ModelSEED biochemistry, ordered through shared intermediates.

1. S-sulfanylglutathione:oxygen oxidoreductase (rxn14050): H2O + O2 + S-Sulfanylglutathione => GSH + H+ + Sulfite. EC 1.13.11.18
2. FESO3OXI-RXN.c (rxn19702): H2O + Sulfite + 2 Fe+3 => Sulfate + 3 H+ + 2 Fe+2
3. sulfide:quinone oxidoreductase (rxn20673): H+ + H2S + ETR-Quinones <=> S + ETR-Quinols. EC 1.8.5.4
4. RXN-10851.c (rxn21156): H2S + GS3G => 2 H+ + 2 S-Sulfanylglutathione
5. SULFFEOXIDO-RXN.c (rxn27261): 3 H2O + 4 Fe+3 + S-Sulfanylglutathione => GSH + 5 H+ + Sulfite + 4 Fe+2
6. sulfite oxidase (rxn27263): H2O + Sulfite + 2 Cytochromes-C-Oxidized <=> Sulfate + 3 H+ + 2 Cytochromes-C-Reduced. EC 1.8.2.1
7. S-sulfanylglutathione:oxygen oxidoreductase (rxn41399): O2 + S-Sulfanylglutathione => H+ + GSSO2-
8. unnamed reaction (rxn41401): H2O + GSSO2- => GSH + Sulfite
9. unnamed reaction (rxn43316): H2S => GSH + S-Sulfanylglutathione
10. unnamed reaction (rxn44438): 2 S-Sulfanylglutathione + Donor-H2 <=> H2S + Acceptor + GS3G

Classes: Sulfide Oxidation; Sulfur Compound Metabolism; Inorganic Nutrient Metabolism; Degradation/Utilization/Assimilation

Contains: sulfide oxidation I (sulfide-quinone reductase); sulfide oxidation III (persulfide dioxygenase); sulfite oxidation I; sulfur oxidation I (aerobic); sulfur oxidation II (Fe+3-dependent); superpathway of sulfide oxidation (Starkeya novella)